Organism: Bacillus subtilis 168
Source: DBTBS 4.1

Genes
Genes Synonyms Direction Genome position Function COG ID
yppD
- 2339226..2339471

 
yppE
- 2338809..2339180

x0138-BAC  

Operon evidence: Genome analysis
Reference:

Promoters

Binding factor Regulation Location Absolute position Binding seq.(cis-element) Experimental evidence
Spo0A Positive ND ND ND Molle V, et al. (2003): GS CH

Terminator

Terminator sequence Absolute position Position from stop codon Free energy [kcal/mol] Downstream of
TGCAAGAGAAGACAGCCGGTAAAAGGCTGTCTTCTTTTCGTTTTTATAG
       >>>>>>>>>>       <<<<<<<<<<
2338797..2338823
-14..12
-19.9
yppE

Regulated operon: yppDE
